Childhood Diffuse Large B-Cell Lymphoma
Organism: Homo sapiens
Source: DisGeNet, disease

Members (5):
- CD274, CDK2, EZH2, JAK2, PRDM11